Left side:
- 2',3'-cGAMP [2'-3'-cGAMP(2−)]: CHEBI:143093; formula C20H22N10O13P2, charge -2; SMILES Nc1nc2c(ncn2[C@@H]2O[C@@H]3COP(=O)([O-])O[C@H]4[C@@H](O)[C@H](n5cnc6c(N)ncnc65)O[C@@H]4COP(=O)([O-])O[C@@H]2[C@@H]3O)c(=O)[nH]1
- H2O [water]: CHEBI:15377; formula H2O, charge 0; SMILES O
Right side:
- 5'-O-phosphonoguanyl-(2'->5')-adenosine [pGp[2'-5']A(3−)]: CHEBI:233079; formula C20H23N10O14P2, charge -3; SMILES Nc1nc2c(ncn2[C@@H]2O[C@H](COP(=O)([O-])[O-])[C@@H](O)[C@H]2OP(=O)([O-])OC[C@H]2O[C@@H](n3cnc4c(N)ncnc43)[C@H](O)[C@@H]2O)c(=O)[nH]1
- H(+) [hydron]: CHEBI:15378; formula H, charge 1; SMILES [H+]
Reaction SMILES (left to right): NC1=NC2=C(/N=C\N2[C@@H]2O[C@@H]3COP(=O)([O-])O[C@H]4[C@@H](O)[C@H](N5/C=N\C6=C5N=CN=C6N)O[C@@H]4COP(=O)([O-])O[C@@H]2[C@@H]3O)C(=O)N1.[H]O[H]>>NC1=NC2=C(/N=C\N2[C@@H]2O[C@H](COP(=O)([O-])[O-])[C@@H](O)[C@H]2OP(=O)([O-])OC[C@H]2O[C@@H](N3/C=N\C4=C3N=CN=C4N)[C@H](O)[C@@H]2O)C(=O)N1.[H+]
Status: approved, chemically balanced.

Literature: PMID:28106876

These participants make up RHEA:83415: 2',3'-cGAMP + H2O = 5'-O-phosphonoguanyl-(2'->5')-adenosine + H(+)
